tRNA 2-(methylsulfanyl)-N(6)-isopentenyladenosine(37) hydroxylase
Rhea reaction RHEA:65812

Enzyme classification: EC 1.14.99.69, tRNA 2-(methylsulfanyl)-N(6)-isopentenyladenosine(37) hydroxylase
Equation: 2-methylsulfanyl-N(6)-dimethylallyladenosine(37) in tRNA + AH2 + O2 = N(6)-[(2E)-4-hydroxy-3-methylbut-2-en-1-yl]-2-(methylsulfanyl)adenosine(37) in tRNA + A + H2O
Left side:
- 2-methylsulfanyl-N(6)-dimethylallyladenosine(37) in tRNA: GENERIC:10376; reactive part N(6)-(3-methylbut-2-en-1-yl)-2-(methylsulfanyl)adenosine 5'-phosphate residue (CHEBI:74417, position 37)
- AH2 [hydrogen donor]: CHEBI:17499; formula H2R, charge 0; SMILES [H]*[H]
- O2 [dioxygen]: CHEBI:15379; formula O2, charge 0; SMILES O=O
Right side:
- N(6)-[(2E)-4-hydroxy-3-methylbut-2-en-1-yl]-2-(methylsulfanyl)adenosine(37) in tRNA: GENERIC:17048; reactive part N(6)-[(2E)-4-hydroxy-3-methylbut-2-en-1-yl]-2-(methylsulfanyl)adenosine 5'-phosphate residue (CHEBI:157739, position 37)
- A [hydrogen acceptor]: CHEBI:13193; formula R, charge 0; SMILES *
- H2O [water]: CHEBI:15377; formula H2O, charge 0; SMILES O
Reaction SMILES (left to right): *O[C@H]1[C@@H](O)[C@H](N2C=NC3=C2N=C(SC)N=C3NCC=C(C)C)O[C@@H]1COP(*)(=O)[O-].[H]*[H].O=O>>*O[C@H]1[C@@H](O)[C@H](N2C=NC3=C2N=C(SC)N=C3NC/C=C(\C)CO)O[C@@H]1COP(*)(=O)[O-].*.[H]O[H]
Status: approved, chemically balanced.
Gene Ontology function: GO:0045301 tRNA 2-(methylsulfanyl)-N(6)-isopentenyladenosine(37) hydroxylase activity
Cross-references: MetaCyc RXN-10751

Enzymes curated in Swiss-Prot (2 proteins, 2 organisms):
- Pseudomonas putida (strain ATCC 47054 / DSM 6125 / CFBP 8728 / NCIMB 11950 / KT2440): miaE, tRNA 2-(methylsulfanyl)-N(6)-isopentenyladenosine(37) hydroxylase (Q88KV1; physiological direction left-to-right; experimental; PMID:32785618)
- Salmonella typhimurium (strain LT2 / SGSC1412 / ATCC 700720): miaE, tRNA 2-(methylsulfanyl)-N(6)-isopentenyladenosine(37) hydroxylase (Q08015; physiological direction left-to-right; experimental; PMID:17679698, PMID:23906247, PMID:8253666)

Literature: PMID:17679698, PMID:8253666, PMID:9620964, PMID:23906247
